MXD1: pathway-derived functional interactions
Reactome functional interaction network. Organism: Homo sapiens.

MXD1 is acted on by [expression control] JUND, NFYA, NFYB, RFX5, SP1.
MXD1 is functionally linked, without direction, to [same complex, shared input] HDAC1, HDAC2, RBBP4, RBBP7, SAP18, SAP30, SIN3A, SIN3B.
MXD1 is functionally linked, without direction, to [same complex] MAX.